lz (lozenge)
Drosophila melanogaster, DroID transcription factor to gene interactions

Targets from REDfly-18-JAN-11 (2):
PPO1, lz
